Pathway: isopentenyl diphosphate biosynthesis via DXP pathway
Organism: Salinibacter ruber (strain DSM 13855 / M31)

Class: Isoprenoid biosynthesis

Sub-pathway: isopentenyl diphosphate from 1-deoxy-D-xylulose 5-phosphate
Step 2 of 6: 2-C-methyl-D-erythritol 4-phosphate cytidylyltransferase, gene ispD (SRU_1652), UniProt Q2S210, EC 2.7.7.60
  2-C-methyl-D-erythritol 4-phosphate + CTP + H(+) = 4-CDP-2-C-methyl-D-erythritol + diphosphate [RHEA:13429]
  Function: Catalyzes the formation of 4-diphosphocytidyl-2-C-methyl-D-erythritol from CTP and 2-C-methyl-D-erythritol 4-phosphate (MEP).
  Evidence for the pathway: by sequence model
Step 3 of 6: 4-diphosphocytidyl-2-C-methyl-D-erythritol kinase, gene ispE (SRU_0689), UniProt Q2S4Q4, EC 2.7.1.148
  4-CDP-2-C-methyl-D-erythritol + ATP = 4-CDP-2-C-methyl-D-erythritol 2-phosphate + ADP + H(+) [RHEA:18437]
  Function: Catalyzes the phosphorylation of the position 2 hydroxy group of 4-diphosphocytidyl-2C-methyl-D-erythritol.
  Evidence for the pathway: by sequence model
Step 4 of 6: 2-C-methyl-D-erythritol 2,4-cyclodiphosphate synthase, gene ispF (SRU_1651), UniProt Q2S211, EC 4.6.1.12
  4-CDP-2-C-methyl-D-erythritol 2-phosphate = 2-C-methyl-D-erythritol 2,4-cyclic diphosphate + CMP [RHEA:23864]
  Cofactors: a divalent metal cation
  Evidence for the pathway: by sequence model
